Organism: Homo sapiens
Source: CORUM
Cell line: HEK-293 cells
Purification: bioluminescence resonance energy transfer
Reference: PMID 18547596

Subunits (2):
- HRH3 (histamine receptor H3): Histamine H3 receptor
- DRD2 (dopamine receptor D2): D(2) dopamine receptor

Complex: DRD2-HRH3 complex
Functions: G protein-coupled receptor signaling pathway; G protein-coupled dopamine receptor signaling pathway; cellular response to histamine
